Pyridoxine 5'-phosphate biosynthesis in Vibrio cholerae serotype O1 (strain ATCC 39541 / Classical Ogawa 395 / O395)

Class: Cofactor biosynthesis

Sub-pathway: pyridoxine 5'-phosphate from D-erythrose 4-phosphate
Step 1 of 5: D-erythrose-4-phosphate dehydrogenase, gene epd (VC0395_A0029), UniProt A5F9G1, EC 1.2.1.72
  D-erythrose 4-phosphate + NAD(+) + H2O = 4-phospho-D-erythronate + NADH + 2 H(+) [RHEA:12056] PMID:8982014
  Location: Cytoplasm
  Evidence for the pathway: by sequence model
